ANKRD40CL
Organism: Homo sapiens
Identifier: Q53H64
Protein name: Putative ANKRD40 C-terminal-like protein

Regulation collected from pathway and interaction resources:
1. E2F4 (Transcription factor E2F4) regulates transcription of ANKRD40CL [HTRIdb; PMID 17531812]

Intercellular roles and location: intracellular